Organism: Homo sapiens
EC: 3.2.1.1
Location: Secreted
General function: Involved in catalytic activity
Domains: Alpha-amylase (PF00128), Alpha-amylase_C; (PF02806)

## Reactions
Starch + Water = Dextrin + Starch (experimental data; R02108)

## Pathways
Carbohydrate digestion and absorption (map04973); Glycogen synthetase deficiency (SMP00552); Glycogenosis, Type III. Cori disease, Debrancher glycogenosis (SMP00553); Glycogenosis, Type IV. Amylopectinosis, Anderson disease (SMP00554); Glycogenosis, Type VI. Hers disease (SMP00555); Mucopolysaccharidosis VI. Sly syndrome (SMP00556); Salivary secretion (map04970); Starch and Sucrose Metabolism (SMP00058); Starch and sucrose metabolism (map00500); Sucrase-isomaltase deficiency (SMP00557)

## Associated metabolites
Dextrin; Glycogen; D-Maltose; alpha-D-Glucose; Calcium; Chloride ion; Water; Pyroglutamic acid (PMID 17139284, 17016423)

## Gene Ontology
Biological process: carbohydrate metabolic process; digestion
Cellular component: extracellular region
Function: cation binding; ion binding; catalytic activity; binding
Molecular function: alpha-amylase activity; metal ion binding
Process: primary metabolic process; carbohydrate metabolic process; metabolic process

## References
PMID 14702039, PMID 15489334, PMID 16710414, PMID 16740002, PMID 2423416, PMID 6610603, PMID 2452973, PMID 2442579, PMID 1710976, PMID 15299664, PMID 12527308

Protein: Alpha-amylase 1 (gene AMY1A, UniProt P04745, HMDBP02083); also called 1,4-alpha-D-glucan glucanohydrolase 1, Salivary alpha-amylase